Kinetic measurements of one enzymatic reaction
Homo sapiens: enzyme, SLC7A5 (Q01650), SLC3A2 (P08195). Source: Human L-type amino acid transporter 1 (LAT1): characterization of function and expression in tumor cell lines (PMID 11557028).
  forward direction; tissue teratocarcinoma cell; rate law Michaelis-Menten; recombinant; pH 7.4; Km(L-Isoleucine) 2.51e-05 M, concentration(L-Isoleucine) 1e-06 to 0.0003 M
Rattus norvegicus: enzyme, Slc7a8 (Q9WVR6), Slc3a2 (Q794F9), Slc7a8 (Q9WVR6). Source: Identification and functional characterization of a Na+-independent neutral amino acid transporter with broad substrate selectivity (PMID 10391916).
  forward direction; tissue small intestine; rate law Michaelis-Menten; recombinant; pH 7.4; concentration(L-Isoleucine) 3e-06 to 0.003 M, Km(L-Isoleucine) 9.67e-05 M
Saccharomyces cerevisiae: enzyme, AGP1 (P25376). Source: Amino acid signaling in Saccharomyces cerevisiae: a permease-like sensor of external amino acids and F-Box protein Grr1p are required for transcriptional induction of the AGP1 gene, which encodes a broad-specificity amino acid permease (PMID 9891035).
  forward direction; recombinant; Vmax 2.917e-06 mol s^-1 g^-1, Km(L-Isoleucine) 0.0006 M

Reaction: L-Isoleucine <-> L-Isoleucine (SABIO-RK)